TDRKH: innate immunity interactions
Curated in InnateDB. Organism: Homo sapiens.

- RNF2 (RING1B) physically associates with TDRKH (physical association). anti bait coimmunoprecipitation, epithelial cell, prostate gland, PMID 24457600